MNXR154246: Acyl CoA dehydrogenase acyl CoA dehydrogenase oleicyl CoA C181d9

Reaction: Trans cis octadeca 2 9 dienoyl CoA (MNXM1093491) + FADH2 (MNXM1105762) = FAD (MNXM1364149) + (9Z)-octadecenoyl-CoA (MNXM1364155)
Not balanced or not checked.
Compounds:
- Trans cis octadeca 2 9 dienoyl CoA (MNXM1093491; biggM:ode2coa)
- FADH2 (MNXM1105762; chebi:58307), C27H33N9O15P2, charge -2, SMILES CC1=CC2=C(C=C1C)N(C[C@H](O)[C@H](O)[C@H](O)COP(=O)([O-])OP(=O)([O-])OC[C@H]1O[C@@H](N3C=NC4=C3N=CN=C4N)[C@H](O)[C@@H]1O)C1=C(N2)C(=O)NC(=O)N1
- FAD (MNXM1364149; chebi:57692), C27H33N9O15P2, charge 0, SMILES CC1=CC2=C(C=C1C)N(C[C@H](O)[C@H](O)[C@H](O)COP(=O)(O)OP(=O)(O)OC[C@H]1O[C@@H](N3C=NC4=C3N=CN=C4N)[C@H](O)[C@@H]1O)C1=NC(=O)NC(=O)C1=N2
- (9Z)-octadecenoyl-CoA (MNXM1364155; chebi:57387), C39H64N7O17P3S, charge -4, SMILES CCCCCCCC/C=C\CCCCCCCC(=O)SCCNC(=O)CCNC(=O)[C@H](O)C(C)(C)COP(=O)([O-])OP(=O)([O-])OC[C@H]1O[C@@H](N2C=NC3=C2N=CN=C3N)[C@H](O)[C@@H]1OP(=O)([O-])[O-]

The same reaction in each source database:
- BiGG ACOAD26f (Acyl CoA dehydrogenase acyl CoA dehydrogenase oleicyl CoA C181d9): Flavin adenine dinucleotide reduced + Trans cis octadeca 2 9 dienoyl CoA = Flavin adenine dinucleotide oxidized + Octadecenoyl-CoA (n-C18:1CoA)
